Pathway figure: a Schematic representation of the branched pathway in Clostridium acetobutylicum for synthesis of lysine, methionine, threonine and isoleucine from aspartate
Paper: Crystal structure of Clostridium acetobutylicum aspartate kinase (CaAk): An important allosteric enzyme for amino acids production. Babu A. Manjasetty, et al. Biotechnol Rep (Amst). 2014 Sep;3:73-85. PMC4142519, SF1

Caption: a Schematic representation of the branched pathway in Clostridium acetobutylicum for synthesis of lysine, methionine, threonine and isoleucine from aspartate. Arrows represent multiple enzymatic steps. Feedback inhibition by threonine and lysine on aspartate kinase was showed in gray lines. Scheme 1b reaction catalyzed by aspartate kinase. Schematic diagram generated using the program ISIS/Draw .
